Pathway: selenocysteinyl-tRNA(Sec) biosynthesis
Organism: Neisseria meningitidis serogroup C / serotype 2a (strain ATCC 700532 / DSM 15464 / FAM18)

Class: Aminoacyl-tRNA biosynthesis

Sub-pathway: L-seryl-tRNA(Sec) from L-serine and tRNA(Sec)
Step 1 of 1: Serine--tRNA ligase, gene serS (NMC1602), UniProt A1KV93, EC 6.1.1.11
  tRNA(Ser) + L-serine + ATP = L-seryl-tRNA(Ser) + AMP + diphosphate + H(+) [RHEA:12292]
  tRNA(Sec) + L-serine + ATP = L-seryl-tRNA(Sec) + AMP + diphosphate + H(+) [RHEA:42580]
  Location: Cytoplasm
  Evidence for the pathway: by sequence model
